Curated chemical-gene interactions, Comparative Toxicogenomics Database
Organism: Rattus norvegicus

The compound results in decreased expression of protein modified form:
- Agt (PMID 18829990)

Interactions in context:
- ABCB1 protein affects the susceptibility to the compound (PMID 24388840)
- the compound inhibits the reaction [Indomethacin results in increased expression of AGT protein] (PMID 27645307)
- the compound inhibits the reaction [Isoproterenol results in increased expression of CAMK2D protein] (PMID 26982530)
- [Carvedilol co-treated with the compound] inhibits the reaction [Isoproterenol results in increased expression of CAMK2D protein] (PMID 26982530)
- the compound inhibits the reaction [Isoproterenol results in increased expression of CASP3 protein] (PMID 26982530)
- [Carvedilol co-treated with the compound] inhibits the reaction [Isoproterenol results in increased expression of CASP3 protein] (PMID 26982530)
- the compound inhibits the reaction [Isoproterenol results in increased expression of and results in increased secretion of CKM protein] (PMID 26982530)
- [Carvedilol co-treated with the compound] inhibits the reaction [Isoproterenol results in increased expression of and results in increased secretion of CKM protein] (PMID 26982530)
- the compound inhibits the reaction [Indomethacin results in increased expression of IL1B mRNA] (PMID 27645307)
- the compound inhibits the reaction [Indomethacin results in increased expression of PTGS1 mRNA] (PMID 27645307)
- the compound inhibits the reaction [Indomethacin results in increased expression of PTGS2 mRNA] (PMID 27645307)
- [the compound co-treated with Carvedilol] inhibits the reaction [Isoproterenol results in increased activity of REN protein] (PMID 26982530)
- the compound inhibits the reaction [Indomethacin results in increased expression of REN protein] (PMID 27645307)
- the compound inhibits the reaction [Isoproterenol results in increased activity of REN protein] (PMID 26982530)
- the compound inhibits the reaction [Indomethacin results in increased expression of TNF mRNA] (PMID 27645307)

Effects on cell and tissue processes:
- the compound inhibits the reaction [Indomethacin results in decreased glutathione biosynthetic process], in Stomach (PMID 27645307)
- the compound inhibits the reaction [Indomethacin results in increased lipid catabolic process], in Stomach (PMID 27645307)
- the compound inhibits the reaction [Indomethacin results in decreased prostaglandin biosynthetic process], in Stomach (PMID 27645307)
- the compound inhibits the reaction [Indomethacin results in decreased superoxide dismutase activity], in Stomach (PMID 27645307)

Compound: aliskiren (MeSH C446481)
